Reaction: NADPH + 5alpha-Dihydrotestosterone-17beta-sulfate <-> NADP+ + 5alpha-Androstan-3alpha-hydroxy-17beta-sulfate (SABIO-RK)
MetaNetX Reaction: MNXR130358

Homo sapiens: With NAD(+) or NADP(+) as acceptor (EC 1.1.1), AKR1C2 (P52895). Source: Human cytosolic hydroxysteroid dehydrogenases of the aldo-keto reductase superfamily catalyze reduction of conjugated steroids: Implications for phase I and phase II steroid hormone metabolism (PMID 19218247).
  - 5alpha-Dihydrotestosterone-17beta-sulfate + NADPH => 5alpha-Androstan-3alpha-hydroxy-17beta-sulfate + NADP+; rate law Michaelis-Menten; recombinant; pH 7; Km(5alpha-Dihydrotestosterone-17beta-sulfate) 4.2e-06 ± 5e-07 M, kcat 0.01667 ± 0.001667 s^-1, concentration(NADPH) 1.2e-05 to 2.5e-05 M, kcat/Km(5alpha-Dihydrotestosterone-17beta-sulfate) 4000 M^-1 s^-1, concentration(unknown compound) 0.0024 mg/ml, concentration(5alpha-Dihydrotestosterone-17beta-sulfate) 1e-07 to 5e-05 M